Pura (MGI:MGI:103079)
GO-CAM causal activity model. Organism: Mus musculus.

Annotated activities:
- Pura has DNA binding [direct assay: PMID 10049721]
- Pura has DNA-binding transcription factor activity [direct assay: PMID 15282343]
- Pura has SMAD binding [direct assay: PMID 15282343]
- Pura has double-stranded DNA binding [direct assay: PMID 15282343]
- Pura acts causally upstream of or within lymphocyte proliferation (occurs in spleen) [mutant phenotype: PMID 12972605]
- Pura acts causally upstream of or within epithelial cell proliferation [mutant phenotype: PMID 12972605]
- Pura acts causally upstream of or within negative regulation of DNA-templated transcription [direct assay: PMID 15282343]
- Pura acts causally upstream of or within lymphocyte proliferation (occurs in thymus) [mutant phenotype: PMID 12972605]
- Pura acts causally upstream of or within positive regulation of cell population proliferation [mutant phenotype: PMID 12972605]
- Pura acts causally upstream of or within nervous system development [mutant phenotype: PMID 12972605]
- Pura has protein binding; input Smad2 [physical interaction: PMID 15282343]
- Pura has protein binding; input Cdk5 [physical interaction: PMID 12972605]
- Pura has protein binding; input Rara [physical interaction: PMID 18495661]
- Pura has protein binding; input Smad4 [physical interaction: PMID 15282343]
- Pura has protein binding; input Smad3 [physical interaction: PMID 15282343]
- Pura has protein binding; input Sp1 [physical interaction: PMID 15282343]
Other statements:
- Pura (located in cytoplasm) [direct assay: PMID 12972605]
- Pura (located in dendrite (part of neuron; part of hippocampus)) [direct assay: PMID 18495661]
- Pura (located in neuronal cell body (part of neuron; part of hippocampus)) [direct assay: PMID 18495661]
- Pura (located in nucleus) [direct assay: PMID 15282343]